N-(hexanoyl)sphing-4-enine (cpd40160) in ModelSEED biochemistry

formula C24H47NO3, charge 0; SMILES CCCCCCCCCCCCC/C=C/[C@@H](O)[C@H](CO)NC(=O)CCCCC; InChIKey NPRJSFWNFTXXQC-QFWQFVLDSA-N

Synonyms: C(6)-ceramide; C6 ceramide; C6-Cer; C6-ceramide; Cer(d18:1/6:0); D-erythro-N-hexanoylsphingosine; N-hexanoyl-D-erythro-sphingosine

ChEBI 63867

Consumed in:
- H2O + N-(hexanoyl)sphing-4-enine <=> Sphingoid + Hexanoate (rxn51362)
- ATP + N-(hexanoyl)sphing-4-enine <=> ADP + H+ + N-hexanoylsphing-4-enine 1-phosphate (rxn51703)
- O2 + 2 H+ + N-(hexanoyl)sphing-4-enine + 2 Fe(II)-[cytochrome b5] <=> 2 H2O + N-hexanoyl-sphinga-4E,14Z-dienine + 2 Fe(III)-[cytochrome b5] (rxn55567)